YBT1 (SGD:S000003971)
GO-CAM causal activity model. Organism: Saccharomyces cerevisiae S288C.

Annotated activities:
- YBT1 has ATPase-coupled monocarboxylic acid transmembrane transporter activity [mutant phenotype: PMID 9182565]
- YBT1 has S-adenosyl-L-methionine transmembrane transporter activity; occurs in fungal-type vacuole membrane [direct assay: PMID 42886693]
- YBT1 acts in monocarboxylic acid transport [mutant phenotype: PMID 9182565]
Other statements:
- YBT1 (located in endoplasmic reticulum) [high throughput direct assay: PMID 26928762]
- YBT1 (located in fungal-type vacuole) [direct assay: PMID 9182565]